# not classified: reactions of human microbiome metabolites

Source: MiMeDB, the Microbial Metabolites Database

## Reactions (main precursor => main product)
PC(10:0/10:0) => CL(10:0/10:0/16:1(9Z)/26:1(11Z)); enzyme: Tafazzin; found in 1 microbe; source PathBank
PC(10:0/10:0) => CL(10:0/10:0/16:1(9Z)/26:1(9Z)); enzyme: Tafazzin; found in 1 microbe, among them Saccharomyces cerevisiae; source PathBank
PC(10:0/10:0) => CL(10:0/10:0/16:1(9Z)/28:0); enzyme: Tafazzin; found in 1 microbe, among them Saccharomyces cerevisiae; source PathBank
PC(10:0/10:0) => CL(10:0/10:0/16:1(9Z)/28:1(11Z)); enzyme: Tafazzin; found in 1 microbe; source PathBank
PC(10:0/10:0) => CL(10:0/10:0/16:1(9Z)/28:1(9Z)); enzyme: Tafazzin; found in 1 microbe; source PathBank
PC(10:0/10:0) => CL(10:0/10:0/16:1(9Z)/30:0); enzyme: Tafazzin; found in 1 microbe, among them Saccharomyces cerevisiae; source PathBank
1-MLCL(0:0/10:0/18:0/20:0) => CL(10:0/10:0/18:0/20:0); enzyme: Tafazzin; found in 1 microbe; source PathBank
1-MLCL(0:0/10:0/18:0/22:0) => CL(10:0/10:0/18:0/22:0); enzyme: Tafazzin; found in 1 microbe; source PathBank
PC(10:0/10:0) => CL(10:0/10:0/18:0/22:1(11Z)); enzyme: Tafazzin; found in 1 microbe; source PathBank
PC(10:0/10:0) => CL(10:0/10:0/18:0/22:1(9Z)); enzyme: Tafazzin; found in 1 microbe; source PathBank
1-MLCL(0:0/10:0/18:0/24:0) => CL(10:0/10:0/18:0/24:0); enzyme: Tafazzin; found in 1 microbe; source PathBank
PC(10:0/10:0) => CL(10:0/10:0/18:0/24:1(11Z)); enzyme: Tafazzin; found in 1 microbe; source PathBank
PC(10:0/10:0) => CL(10:0/10:0/18:0/24:1(9Z)); enzyme: Tafazzin; found in 1 microbe; source PathBank
1-MLCL(0:0/10:0/18:0/26:0) => CL(10:0/10:0/18:0/26:0); enzyme: Tafazzin; found in 1 microbe; source PathBank
PC(10:0/10:0) => CL(10:0/10:0/18:0/26:1(11Z)); enzyme: Tafazzin; found in 1 microbe; source PathBank
PC(10:0/10:0) => CL(10:0/10:0/18:0/26:1(9Z)); enzyme: Tafazzin; found in 1 microbe; source PathBank
1-MLCL(0:0/10:0/18:0/28:0) => CL(10:0/10:0/18:0/28:0); enzyme: Tafazzin; found in 1 microbe; source PathBank
PC(10:0/10:0) => CL(10:0/10:0/18:0/28:1(11Z)); enzyme: Tafazzin; found in 1 microbe; source PathBank
PC(10:0/10:0) => CL(10:0/10:0/18:0/28:1(9Z)); enzyme: Tafazzin; found in 1 microbe; source PathBank
PC(10:0/10:0) => CL(10:0/10:0/18:0/30:0); enzyme: Tafazzin; found in 1 microbe; source PathBank
PC(10:0/10:0) => CL(10:0/10:0/18:1(11Z)/22:0); enzyme: Tafazzin; found in 1 microbe; source PathBank
PC(10:0/10:0) => CL(10:0/10:0/18:1(11Z)/22:1(11Z)); enzyme: Tafazzin; found in 1 microbe; source PathBank
PC(10:0/10:0) => CL(10:0/10:0/18:1(11Z)/22:1(9Z)); enzyme: Tafazzin; found in 1 microbe; source PathBank
PC(10:0/10:0) => CL(10:0/10:0/18:1(11Z)/24:0); enzyme: Tafazzin; found in 1 microbe; source PathBank
PC(10:0/10:0) => CL(10:0/10:0/18:1(11Z)/24:1(11Z)); enzyme: Tafazzin; found in 1 microbe; source PathBank
PC(10:0/10:0) => CL(10:0/10:0/18:1(11Z)/24:1(9Z)); enzyme: Tafazzin; found in 1 microbe; source PathBank
PC(10:0/10:0) => CL(10:0/10:0/18:1(11Z)/26:0); enzyme: Tafazzin; found in 1 microbe; source PathBank
PC(10:0/10:0) => CL(10:0/10:0/18:1(11Z)/26:1(11Z)); enzyme: Tafazzin; found in 1 microbe; source PathBank
PC(10:0/10:0) => CL(10:0/10:0/18:1(11Z)/26:1(9Z)); enzyme: Tafazzin; found in 1 microbe; source PathBank
PC(10:0/10:0) => CL(10:0/10:0/18:1(11Z)/28:0); enzyme: Tafazzin; found in 1 microbe; source PathBank
PC(10:0/10:0) => CL(10:0/10:0/18:1(11Z)/28:1(11Z)); enzyme: Tafazzin; found in 1 microbe; source PathBank
PC(10:0/10:0) => CL(10:0/10:0/18:1(11Z)/28:1(9Z)); enzyme: Tafazzin; found in 1 microbe, among them Saccharomyces cerevisiae; source PathBank
PC(10:0/10:0) => CL(10:0/10:0/18:1(11Z)/30:0); enzyme: Tafazzin; found in 1 microbe; source PathBank
PC(10:0/10:0) => CL(10:0/10:0/18:1(9Z)/22:0); enzyme: Tafazzin; found in 1 microbe; source PathBank
PC(10:0/10:0) => CL(10:0/10:0/18:1(9Z)/22:1(11Z)); enzyme: Tafazzin; found in 1 microbe, among them Saccharomyces cerevisiae; source PathBank
PC(10:0/10:0) => CL(10:0/10:0/18:1(9Z)/22:1(9Z)); enzyme: Tafazzin; found in 1 microbe; source PathBank
PC(10:0/10:0) => CL(10:0/10:0/18:1(9Z)/24:0); enzyme: Tafazzin; found in 1 microbe; source PathBank
PC(10:0/10:0) => CL(10:0/10:0/18:1(9Z)/24:1(11Z)); enzyme: Tafazzin; found in 1 microbe, among them Saccharomyces cerevisiae; source PathBank
PC(10:0/10:0) => CL(10:0/10:0/18:1(9Z)/24:1(9Z)); enzyme: Tafazzin; found in 1 microbe; source PathBank
PC(10:0/10:0) => CL(10:0/10:0/18:1(9Z)/26:0); enzyme: Tafazzin; found in 1 microbe; source PathBank
PC(10:0/10:0) => CL(10:0/10:0/18:1(9Z)/26:1(11Z)); enzyme: Tafazzin; found in 1 microbe, among them Saccharomyces cerevisiae; source PathBank
PC(10:0/10:0) => CL(10:0/10:0/18:1(9Z)/26:1(9Z)); enzyme: Tafazzin; found in 1 microbe; source PathBank
PC(10:0/10:0) => CL(10:0/10:0/18:1(9Z)/28:0); enzyme: Tafazzin; found in 1 microbe; source PathBank
PC(10:0/10:0) => CL(10:0/10:0/18:1(9Z)/28:1(11Z)); enzyme: Tafazzin; found in 1 microbe, among them Saccharomyces cerevisiae; source PathBank
PC(10:0/10:0) => CL(10:0/10:0/18:1(9Z)/28:1(9Z)); enzyme: Tafazzin; found in 1 microbe; source PathBank
PC(10:0/10:0) => CL(10:0/10:0/18:1(9Z)/30:0); enzyme: Tafazzin; found in 1 microbe; source PathBank
PC(10:0/10:0) => CL(10:0/10:0/20:0/20:1(11Z)); enzyme: Tafazzin; found in 1 microbe; source PathBank
PC(10:0/10:0) => CL(10:0/10:0/20:0/20:1(13Z)); enzyme: Tafazzin; found in 1 microbe; source PathBank
1-MLCL(0:0/10:0/20:0/22:0) => CL(10:0/10:0/20:0/22:0); enzyme: Tafazzin; found in 1 microbe; source PathBank
PC(10:0/10:0) => CL(10:0/10:0/20:0/22:1(11Z)); enzyme: Tafazzin; found in 1 microbe; source PathBank
PC(10:0/10:0) => CL(10:0/10:0/20:0/22:1(9Z)); enzyme: Tafazzin; found in 1 microbe; source PathBank
1-MLCL(0:0/10:0/20:0/24:0) => CL(10:0/10:0/20:0/24:0); enzyme: Tafazzin; found in 1 microbe; source PathBank
PC(10:0/10:0) => CL(10:0/10:0/20:0/24:1(11Z)); enzyme: Tafazzin; found in 1 microbe; source PathBank
PC(10:0/10:0) => CL(10:0/10:0/20:0/24:1(9Z)); enzyme: Tafazzin; found in 1 microbe; source PathBank
1-MLCL(0:0/10:0/20:0/26:0) => CL(10:0/10:0/20:0/26:0); enzyme: Tafazzin; found in 1 microbe; source PathBank
PC(10:0/10:0) => CL(10:0/10:0/20:0/26:1(11Z)); enzyme: Tafazzin; found in 1 microbe; source PathBank
PC(10:0/10:0) => CL(10:0/10:0/20:0/26:1(9Z)); enzyme: Tafazzin; found in 1 microbe; source PathBank
PC(10:0/10:0) => CL(10:0/10:0/20:0/28:0); enzyme: Tafazzin; found in 1 microbe; source PathBank
PC(10:0/10:0) => CL(10:0/10:0/20:0/28:1(11Z)); enzyme: Tafazzin; found in 1 microbe; source PathBank
PC(10:0/10:0) => CL(10:0/10:0/20:0/28:1(9Z)); enzyme: Tafazzin; found in 1 microbe; source PathBank
PC(10:0/10:0) => CL(10:0/10:0/20:0/30:0); enzyme: Tafazzin; found in 1 microbe, among them Saccharomyces cerevisiae; source PathBank
PC(10:0/10:0) => CL(10:0/10:0/20:1(11Z)/22:0); enzyme: Tafazzin; found in 1 microbe; source PathBank
PC(10:0/10:0) => CL(10:0/10:0/20:1(11Z)/22:1(11Z)); enzyme: Tafazzin; found in 1 microbe; source PathBank
PC(10:0/10:0) => CL(10:0/10:0/20:1(11Z)/22:1(9Z)); enzyme: Tafazzin; found in 1 microbe; source PathBank
PC(10:0/10:0) => CL(10:0/10:0/20:1(11Z)/24:0); enzyme: Tafazzin; found in 1 microbe; source PathBank
PC(10:0/10:0) => CL(10:0/10:0/20:1(11Z)/24:1(11Z)); enzyme: Tafazzin; found in 1 microbe; source PathBank
PC(10:0/10:0) => CL(10:0/10:0/20:1(11Z)/24:1(9Z)); enzyme: Tafazzin; found in 1 microbe; source PathBank
PC(10:0/10:0) => CL(10:0/10:0/20:1(11Z)/26:0); enzyme: Tafazzin; found in 1 microbe; source PathBank
PC(10:0/10:0) => CL(10:0/10:0/20:1(11Z)/26:1(11Z)); enzyme: Tafazzin; found in 1 microbe; source PathBank
PC(10:0/10:0) => CL(10:0/10:0/20:1(11Z)/26:1(9Z)); enzyme: Tafazzin; found in 1 microbe; source PathBank
PC(10:0/10:0) => CL(10:0/10:0/20:1(11Z)/28:0); enzyme: Tafazzin; found in 1 microbe; source PathBank
PC(10:0/10:0) => CL(10:0/10:0/20:1(11Z)/28:1(11Z)); enzyme: Tafazzin; found in 1 microbe, among them Saccharomyces cerevisiae; source PathBank
PC(10:0/10:0) => CL(10:0/10:0/20:1(11Z)/28:1(9Z)); enzyme: Tafazzin; found in 1 microbe; source PathBank
PC(10:0/10:0) => CL(10:0/10:0/20:1(11Z)/30:0); enzyme: Tafazzin; found in 1 microbe; source PathBank
PC(10:0/10:0) => CL(10:0/10:0/20:1(13Z)/22:0); enzyme: Tafazzin; found in 1 microbe; source PathBank
PC(10:0/10:0) => CL(10:0/10:0/20:1(13Z)/22:1(11Z)); enzyme: Tafazzin; found in 1 microbe; source PathBank
PC(10:0/10:0) => CL(10:0/10:0/20:1(13Z)/22:1(9Z)); enzyme: Tafazzin; found in 1 microbe; source PathBank
PC(10:0/10:0) => CL(10:0/10:0/20:1(13Z)/24:0); enzyme: Tafazzin; found in 1 microbe; source PathBank
PC(10:0/10:0) => CL(10:0/10:0/20:1(13Z)/24:1(11Z)); enzyme: Tafazzin; found in 1 microbe; source PathBank
PC(10:0/10:0) => CL(10:0/10:0/20:1(13Z)/24:1(9Z)); enzyme: Tafazzin; found in 1 microbe; source PathBank